Curated chemical-gene interactions, Comparative Toxicogenomics Database (part 26 of 37)
Organism: Homo sapiens

- [NOG protein co-treated with the compound co-treated with dorsomorphin co-treated with 4-(5-benzo(1,3)dioxol-5-yl-4-pyridin-2-yl-1H-imidazol-2-yl)benzamide] results in decreased expression of SEMA3G mRNA (PMID 27188386)
- [NOG protein co-treated with the compound co-treated with dorsomorphin co-treated with 4-(5-benzo(1,3)dioxol-5-yl-4-pyridin-2-yl-1H-imidazol-2-yl)benzamide] results in decreased expression of SENP6 mRNA (PMID 27188386)
- [NOG protein co-treated with the compound co-treated with dorsomorphin co-treated with 4-(5-benzo(1,3)dioxol-5-yl-4-pyridin-2-yl-1H-imidazol-2-yl)benzamide] results in decreased expression of SENP8 mRNA (PMID 27188386)
- [NOG protein co-treated with the compound co-treated with dorsomorphin co-treated with 4-(5-benzo(1,3)dioxol-5-yl-4-pyridin-2-yl-1H-imidazol-2-yl)benzamide] results in decreased expression of SEPTIN7P2 mRNA (PMID 27188386)
- [NOG protein co-treated with the compound co-treated with dorsomorphin co-treated with 4-(5-benzo(1,3)dioxol-5-yl-4-pyridin-2-yl-1H-imidazol-2-yl)benzamide] results in decreased expression of SERF1A mRNA (PMID 27188386)
- [NOG protein co-treated with the compound co-treated with dorsomorphin co-treated with 4-(5-benzo(1,3)dioxol-5-yl-4-pyridin-2-yl-1H-imidazol-2-yl)benzamide] results in decreased expression of SERF2 mRNA (PMID 27188386)
- [NOG protein co-treated with the compound co-treated with dorsomorphin co-treated with 4-(5-benzo(1,3)dioxol-5-yl-4-pyridin-2-yl-1H-imidazol-2-yl)benzamide] results in decreased expression of SERINC5 mRNA (PMID 27188386)
- [NOG protein co-treated with the compound co-treated with dorsomorphin co-treated with 4-(5-benzo(1,3)dioxol-5-yl-4-pyridin-2-yl-1H-imidazol-2-yl)benzamide] results in decreased expression of SERPINB1 mRNA (PMID 27188386)
- [NOG protein co-treated with the compound co-treated with dorsomorphin co-treated with 4-(5-benzo(1,3)dioxol-5-yl-4-pyridin-2-yl-1H-imidazol-2-yl)benzamide] results in decreased expression of SERPINF1 mRNA (PMID 27188386)
- [NOG protein co-treated with the compound co-treated with dorsomorphin co-treated with 4-(5-benzo(1,3)dioxol-5-yl-4-pyridin-2-yl-1H-imidazol-2-yl)benzamide] results in decreased expression of SERPING1 mRNA (PMID 27188386)
- [NOG protein co-treated with the compound co-treated with dorsomorphin co-treated with 4-(5-benzo(1,3)dioxol-5-yl-4-pyridin-2-yl-1H-imidazol-2-yl)benzamide] results in decreased expression of SERPINH1 mRNA (PMID 27188386)
- [NOG protein co-treated with the compound co-treated with dorsomorphin co-treated with 4-(5-benzo(1,3)dioxol-5-yl-4-pyridin-2-yl-1H-imidazol-2-yl)benzamide] results in decreased expression of SESN3 mRNA (PMID 27188386)
- [NOG protein co-treated with the compound co-treated with dorsomorphin co-treated with 4-(5-benzo(1,3)dioxol-5-yl-4-pyridin-2-yl-1H-imidazol-2-yl)benzamide] results in decreased expression of SETDB1 mRNA (PMID 27188386)
- [NOG protein co-treated with the compound co-treated with dorsomorphin co-treated with 4-(5-benzo(1,3)dioxol-5-yl-4-pyridin-2-yl-1H-imidazol-2-yl)benzamide] results in decreased expression of SFPQ mRNA (PMID 27188386)
- [NOG protein co-treated with the compound co-treated with dorsomorphin co-treated with 4-(5-benzo(1,3)dioxol-5-yl-4-pyridin-2-yl-1H-imidazol-2-yl)benzamide] results in decreased expression of SFRP1 mRNA (PMID 27188386)
- [NOG protein co-treated with the compound co-treated with dorsomorphin co-treated with 4-(5-benzo(1,3)dioxol-5-yl-4-pyridin-2-yl-1H-imidazol-2-yl)benzamide] results in decreased expression of SFRP2 mRNA (PMID 27188386)
- [NOG protein co-treated with the compound co-treated with dorsomorphin co-treated with 4-(5-benzo(1,3)dioxol-5-yl-4-pyridin-2-yl-1H-imidazol-2-yl)benzamide] results in decreased expression of SGCB mRNA (PMID 27188386)
- [NOG protein co-treated with the compound co-treated with dorsomorphin co-treated with 4-(5-benzo(1,3)dioxol-5-yl-4-pyridin-2-yl-1H-imidazol-2-yl)benzamide] results in decreased expression of SGK2 mRNA (PMID 27188386)
- [NOG protein co-treated with the compound co-treated with dorsomorphin co-treated with 4-(5-benzo(1,3)dioxol-5-yl-4-pyridin-2-yl-1H-imidazol-2-yl)benzamide] results in decreased expression of SGPL1 mRNA (PMID 27188386)
- [NOG protein co-treated with the compound co-treated with dorsomorphin co-treated with 4-(5-benzo(1,3)dioxol-5-yl-4-pyridin-2-yl-1H-imidazol-2-yl)benzamide] results in decreased expression of SH3BP2 mRNA (PMID 27188386)
- [NOG protein co-treated with the compound co-treated with dorsomorphin co-treated with 4-(5-benzo(1,3)dioxol-5-yl-4-pyridin-2-yl-1H-imidazol-2-yl)benzamide] results in decreased expression of SHANK3 mRNA (PMID 27188386)
- [NOG protein co-treated with the compound co-treated with dorsomorphin co-treated with 4-(5-benzo(1,3)dioxol-5-yl-4-pyridin-2-yl-1H-imidazol-2-yl)benzamide] results in decreased expression of SHC4 mRNA (PMID 27188386)
- [NOG protein co-treated with the compound co-treated with dorsomorphin co-treated with 4-(5-benzo(1,3)dioxol-5-yl-4-pyridin-2-yl-1H-imidazol-2-yl)benzamide] results in decreased expression of SHISA2 mRNA (PMID 27188386)
- [NOG protein co-treated with the compound co-treated with dorsomorphin co-treated with 4-(5-benzo(1,3)dioxol-5-yl-4-pyridin-2-yl-1H-imidazol-2-yl)benzamide] results in decreased expression of SHISAL1 mRNA (PMID 27188386)
- [NOG protein co-treated with the compound co-treated with dorsomorphin co-treated with 4-(5-benzo(1,3)dioxol-5-yl-4-pyridin-2-yl-1H-imidazol-2-yl)benzamide] results in decreased expression of SHLD1 mRNA (PMID 27188386)
- [NOG protein co-treated with the compound co-treated with dorsomorphin co-treated with 4-(5-benzo(1,3)dioxol-5-yl-4-pyridin-2-yl-1H-imidazol-2-yl)benzamide] results in decreased expression of SIK3 mRNA (PMID 27188386)
- [NOG protein co-treated with the compound co-treated with dorsomorphin co-treated with 4-(5-benzo(1,3)dioxol-5-yl-4-pyridin-2-yl-1H-imidazol-2-yl)benzamide] results in decreased expression of SIM2 mRNA (PMID 27188386)
- [NOG protein co-treated with the compound co-treated with dorsomorphin co-treated with 4-(5-benzo(1,3)dioxol-5-yl-4-pyridin-2-yl-1H-imidazol-2-yl)benzamide] results in decreased expression of SINHCAF mRNA (PMID 27188386)
- [NOG protein co-treated with the compound co-treated with dorsomorphin co-treated with 4-(5-benzo(1,3)dioxol-5-yl-4-pyridin-2-yl-1H-imidazol-2-yl)benzamide] results in decreased expression of SIPA1L1 mRNA (PMID 27188386)
- [NOG protein co-treated with the compound co-treated with dorsomorphin co-treated with 4-(5-benzo(1,3)dioxol-5-yl-4-pyridin-2-yl-1H-imidazol-2-yl)benzamide] results in decreased expression of SIPA1L3 mRNA (PMID 27188386)
- [NOG protein co-treated with the compound co-treated with dorsomorphin co-treated with 4-(5-benzo(1,3)dioxol-5-yl-4-pyridin-2-yl-1H-imidazol-2-yl)benzamide] results in decreased expression of SIX3-AS1 mRNA (PMID 27188386)
- [NOG protein co-treated with the compound co-treated with dorsomorphin co-treated with 4-(5-benzo(1,3)dioxol-5-yl-4-pyridin-2-yl-1H-imidazol-2-yl)benzamide] results in decreased expression of SIX3 mRNA (PMID 27188386)
- [NOG protein co-treated with the compound co-treated with dorsomorphin co-treated with 4-(5-benzo(1,3)dioxol-5-yl-4-pyridin-2-yl-1H-imidazol-2-yl)benzamide] results in decreased expression of SIX5 mRNA (PMID 27188386)
- [NOG protein co-treated with the compound co-treated with dorsomorphin co-treated with 4-(5-benzo(1,3)dioxol-5-yl-4-pyridin-2-yl-1H-imidazol-2-yl)benzamide] results in decreased expression of SKIDA1 mRNA (PMID 27188386)
- [NOG protein co-treated with the compound co-treated with dorsomorphin co-treated with 4-(5-benzo(1,3)dioxol-5-yl-4-pyridin-2-yl-1H-imidazol-2-yl)benzamide] results in decreased expression of SKP2 mRNA (PMID 27188386)
- [NOG protein co-treated with the compound co-treated with dorsomorphin co-treated with 4-(5-benzo(1,3)dioxol-5-yl-4-pyridin-2-yl-1H-imidazol-2-yl)benzamide] results in decreased expression of SLAIN2 mRNA (PMID 27188386)
- [NOG protein co-treated with the compound co-treated with dorsomorphin co-treated with 4-(5-benzo(1,3)dioxol-5-yl-4-pyridin-2-yl-1H-imidazol-2-yl)benzamide] results in decreased expression of SLC11A2 mRNA (PMID 27188386)
- [NOG protein co-treated with the compound co-treated with dorsomorphin co-treated with 4-(5-benzo(1,3)dioxol-5-yl-4-pyridin-2-yl-1H-imidazol-2-yl)benzamide] results in decreased expression of SLC12A7 mRNA (PMID 27188386)
- [NOG protein co-treated with the compound co-treated with dorsomorphin co-treated with 4-(5-benzo(1,3)dioxol-5-yl-4-pyridin-2-yl-1H-imidazol-2-yl)benzamide] results in decreased expression of SLC16A5 mRNA (PMID 27188386)
- [NOG protein co-treated with the compound co-treated with dorsomorphin co-treated with 4-(5-benzo(1,3)dioxol-5-yl-4-pyridin-2-yl-1H-imidazol-2-yl)benzamide] results in decreased expression of SLC1A6 mRNA (PMID 27188386)
- [NOG protein co-treated with the compound co-treated with dorsomorphin co-treated with 4-(5-benzo(1,3)dioxol-5-yl-4-pyridin-2-yl-1H-imidazol-2-yl)benzamide] results in decreased expression of SLC25A21 mRNA (PMID 27188386)
- [NOG protein co-treated with the compound co-treated with dorsomorphin co-treated with 4-(5-benzo(1,3)dioxol-5-yl-4-pyridin-2-yl-1H-imidazol-2-yl)benzamide] results in decreased expression of SLC25A27 mRNA (PMID 27188386)
- [NOG protein co-treated with the compound co-treated with dorsomorphin co-treated with 4-(5-benzo(1,3)dioxol-5-yl-4-pyridin-2-yl-1H-imidazol-2-yl)benzamide] results in decreased expression of SLC25A29 mRNA (PMID 27188386)
- [NOG protein co-treated with the compound co-treated with dorsomorphin co-treated with 4-(5-benzo(1,3)dioxol-5-yl-4-pyridin-2-yl-1H-imidazol-2-yl)benzamide] results in decreased expression of SLC25A4 mRNA (PMID 27188386)
- [NOG protein co-treated with the compound co-treated with dorsomorphin co-treated with 4-(5-benzo(1,3)dioxol-5-yl-4-pyridin-2-yl-1H-imidazol-2-yl)benzamide] results in decreased expression of SLC25A53 mRNA (PMID 27188386)
- [NOG protein co-treated with the compound co-treated with dorsomorphin co-treated with 4-(5-benzo(1,3)dioxol-5-yl-4-pyridin-2-yl-1H-imidazol-2-yl)benzamide] results in decreased expression of SLC29A1 mRNA (PMID 27188386)
- [NOG protein co-treated with the compound co-treated with dorsomorphin co-treated with 4-(5-benzo(1,3)dioxol-5-yl-4-pyridin-2-yl-1H-imidazol-2-yl)benzamide] results in decreased expression of SLC35E2A mRNA (PMID 27188386)
- [NOG protein co-treated with the compound co-treated with dorsomorphin co-treated with 4-(5-benzo(1,3)dioxol-5-yl-4-pyridin-2-yl-1H-imidazol-2-yl)benzamide] results in decreased expression of SLC35E2B mRNA (PMID 27188386)
- [NOG protein co-treated with the compound co-treated with dorsomorphin co-treated with 4-(5-benzo(1,3)dioxol-5-yl-4-pyridin-2-yl-1H-imidazol-2-yl)benzamide] results in decreased expression of SLC35G1 mRNA (PMID 27188386)
- [NOG protein co-treated with the compound co-treated with dorsomorphin co-treated with 4-(5-benzo(1,3)dioxol-5-yl-4-pyridin-2-yl-1H-imidazol-2-yl)benzamide] results in decreased expression of SLC39A6 mRNA (PMID 27188386)
- [NOG protein co-treated with the compound co-treated with dorsomorphin co-treated with 4-(5-benzo(1,3)dioxol-5-yl-4-pyridin-2-yl-1H-imidazol-2-yl)benzamide] results in decreased expression of SLC6A16 mRNA (PMID 27188386)
- [NOG protein co-treated with the compound co-treated with dorsomorphin co-treated with 4-(5-benzo(1,3)dioxol-5-yl-4-pyridin-2-yl-1H-imidazol-2-yl)benzamide] results in decreased expression of SLC6A8 mRNA (PMID 27188386)
- [NOG protein co-treated with the compound co-treated with dorsomorphin co-treated with 4-(5-benzo(1,3)dioxol-5-yl-4-pyridin-2-yl-1H-imidazol-2-yl)benzamide] results in decreased expression of SLC7A8 mRNA (PMID 27188386)
- [NOG protein co-treated with the compound co-treated with dorsomorphin co-treated with 4-(5-benzo(1,3)dioxol-5-yl-4-pyridin-2-yl-1H-imidazol-2-yl)benzamide] results in decreased expression of SLC9A3-OT1 mRNA (PMID 27188386)
- [NOG protein co-treated with the compound co-treated with dorsomorphin co-treated with 4-(5-benzo(1,3)dioxol-5-yl-4-pyridin-2-yl-1H-imidazol-2-yl)benzamide] results in decreased expression of SLC9B2 mRNA (PMID 27188386)
- [NOG protein co-treated with the compound co-treated with dorsomorphin co-treated with 4-(5-benzo(1,3)dioxol-5-yl-4-pyridin-2-yl-1H-imidazol-2-yl)benzamide] results in decreased expression of SMAD2 mRNA (PMID 27188386)
- [NOG protein co-treated with the compound co-treated with dorsomorphin co-treated with 4-(5-benzo(1,3)dioxol-5-yl-4-pyridin-2-yl-1H-imidazol-2-yl)benzamide] results in decreased expression of SMAD4 mRNA (PMID 27188386)
- [NOG protein co-treated with the compound co-treated with dorsomorphin co-treated with 4-(5-benzo(1,3)dioxol-5-yl-4-pyridin-2-yl-1H-imidazol-2-yl)benzamide] results in decreased expression of SMAD9 mRNA (PMID 27188386)
- [NOG protein co-treated with the compound co-treated with dorsomorphin co-treated with 4-(5-benzo(1,3)dioxol-5-yl-4-pyridin-2-yl-1H-imidazol-2-yl)benzamide] results in decreased expression of SMIM14 mRNA (PMID 27188386)
- [NOG protein co-treated with the compound co-treated with dorsomorphin co-treated with 4-(5-benzo(1,3)dioxol-5-yl-4-pyridin-2-yl-1H-imidazol-2-yl)benzamide] results in decreased expression of SMIM7 mRNA (PMID 27188386)
- [NOG protein co-treated with the compound co-treated with dorsomorphin co-treated with 4-(5-benzo(1,3)dioxol-5-yl-4-pyridin-2-yl-1H-imidazol-2-yl)benzamide] results in decreased expression of SMOC1 mRNA (PMID 27188386)
- [NOG protein co-treated with the compound co-treated with dorsomorphin co-treated with 4-(5-benzo(1,3)dioxol-5-yl-4-pyridin-2-yl-1H-imidazol-2-yl)benzamide] results in decreased expression of SMO mRNA (PMID 27188386)
- [NOG protein co-treated with the compound co-treated with dorsomorphin co-treated with 4-(5-benzo(1,3)dioxol-5-yl-4-pyridin-2-yl-1H-imidazol-2-yl)benzamide] results in decreased expression of SNAPC3 mRNA (PMID 27188386)
- [NOG protein co-treated with the compound co-treated with dorsomorphin co-treated with 4-(5-benzo(1,3)dioxol-5-yl-4-pyridin-2-yl-1H-imidazol-2-yl)benzamide] results in decreased expression of SNTB2 mRNA (PMID 27188386)
- [NOG protein co-treated with the compound co-treated with dorsomorphin co-treated with 4-(5-benzo(1,3)dioxol-5-yl-4-pyridin-2-yl-1H-imidazol-2-yl)benzamide] results in decreased expression of SNX25 mRNA (PMID 27188386)
- [NOG protein co-treated with the compound co-treated with dorsomorphin co-treated with 4-(5-benzo(1,3)dioxol-5-yl-4-pyridin-2-yl-1H-imidazol-2-yl)benzamide] results in decreased expression of SNX33 mRNA (PMID 27188386)
- [NOG protein co-treated with the compound co-treated with dorsomorphin co-treated with 4-(5-benzo(1,3)dioxol-5-yl-4-pyridin-2-yl-1H-imidazol-2-yl)benzamide] results in decreased expression of SOCS3 mRNA (PMID 27188386)
- [NOG protein co-treated with the compound co-treated with dorsomorphin co-treated with 4-(5-benzo(1,3)dioxol-5-yl-4-pyridin-2-yl-1H-imidazol-2-yl)benzamide] results in decreased expression of SORCS2 mRNA (PMID 27188386)
- [NOG protein co-treated with the compound co-treated with dorsomorphin co-treated with 4-(5-benzo(1,3)dioxol-5-yl-4-pyridin-2-yl-1H-imidazol-2-yl)benzamide] results in decreased expression of SORD mRNA (PMID 27188386)
- [NOG protein co-treated with the compound co-treated with dorsomorphin co-treated with 4-(5-benzo(1,3)dioxol-5-yl-4-pyridin-2-yl-1H-imidazol-2-yl)benzamide] results in decreased expression of SOX11 mRNA (PMID 27188386)
- [NOG protein co-treated with the compound co-treated with dorsomorphin co-treated with 4-(5-benzo(1,3)dioxol-5-yl-4-pyridin-2-yl-1H-imidazol-2-yl)benzamide] results in decreased expression of SOX12 mRNA (PMID 27188386)
- [NOG protein co-treated with the compound co-treated with dorsomorphin co-treated with 4-(5-benzo(1,3)dioxol-5-yl-4-pyridin-2-yl-1H-imidazol-2-yl)benzamide] results in decreased expression of SOX2 mRNA (PMID 27188386)
- [NOG protein co-treated with the compound co-treated with dorsomorphin co-treated with 4-(5-benzo(1,3)dioxol-5-yl-4-pyridin-2-yl-1H-imidazol-2-yl)benzamide] results in decreased expression of SOX2-OT mRNA (PMID 27188386)
- [NOG protein co-treated with the compound co-treated with dorsomorphin co-treated with 4-(5-benzo(1,3)dioxol-5-yl-4-pyridin-2-yl-1H-imidazol-2-yl)benzamide] results in decreased expression of SOX3 mRNA (PMID 27188386)
- [NOG protein co-treated with the compound co-treated with dorsomorphin co-treated with 4-(5-benzo(1,3)dioxol-5-yl-4-pyridin-2-yl-1H-imidazol-2-yl)benzamide] results in decreased expression of SOX4 mRNA (PMID 27188386)
- [NOG protein co-treated with the compound co-treated with dorsomorphin co-treated with 4-(5-benzo(1,3)dioxol-5-yl-4-pyridin-2-yl-1H-imidazol-2-yl)benzamide] results in decreased expression of SP8 mRNA (PMID 27188386)
- [NOG protein co-treated with the compound co-treated with dorsomorphin co-treated with 4-(5-benzo(1,3)dioxol-5-yl-4-pyridin-2-yl-1H-imidazol-2-yl)benzamide] results in decreased expression of SPAG9 mRNA (PMID 27188386)
- [NOG protein co-treated with the compound co-treated with dorsomorphin co-treated with 4-(5-benzo(1,3)dioxol-5-yl-4-pyridin-2-yl-1H-imidazol-2-yl)benzamide] results in decreased expression of SPAST mRNA (PMID 27188386)
- [NOG protein co-treated with the compound co-treated with dorsomorphin co-treated with 4-(5-benzo(1,3)dioxol-5-yl-4-pyridin-2-yl-1H-imidazol-2-yl)benzamide] results in decreased expression of SPATA18 mRNA (PMID 27188386)
- [NOG protein co-treated with the compound co-treated with dorsomorphin co-treated with 4-(5-benzo(1,3)dioxol-5-yl-4-pyridin-2-yl-1H-imidazol-2-yl)benzamide] results in decreased expression of SPATA6 mRNA (PMID 27188386)
- [NOG protein co-treated with the compound co-treated with dorsomorphin co-treated with 4-(5-benzo(1,3)dioxol-5-yl-4-pyridin-2-yl-1H-imidazol-2-yl)benzamide] results in decreased expression of SPIN3 mRNA (PMID 27188386)
- [NOG protein co-treated with the compound co-treated with dorsomorphin co-treated with 4-(5-benzo(1,3)dioxol-5-yl-4-pyridin-2-yl-1H-imidazol-2-yl)benzamide] results in decreased expression of SPON1 mRNA (PMID 27188386)
- [NOG protein co-treated with the compound co-treated with dorsomorphin co-treated with 4-(5-benzo(1,3)dioxol-5-yl-4-pyridin-2-yl-1H-imidazol-2-yl)benzamide] results in decreased expression of SPON2 mRNA (PMID 27188386)
- [NOG protein co-treated with the compound co-treated with dorsomorphin co-treated with 4-(5-benzo(1,3)dioxol-5-yl-4-pyridin-2-yl-1H-imidazol-2-yl)benzamide] results in decreased expression of SPOUT1 mRNA (PMID 27188386)
- [NOG protein co-treated with the compound co-treated with dorsomorphin co-treated with 4-(5-benzo(1,3)dioxol-5-yl-4-pyridin-2-yl-1H-imidazol-2-yl)benzamide] results in decreased expression of SPRED1 mRNA (PMID 27188386)
- [NOG protein co-treated with the compound co-treated with dorsomorphin co-treated with 4-(5-benzo(1,3)dioxol-5-yl-4-pyridin-2-yl-1H-imidazol-2-yl)benzamide] results in decreased expression of SPRY1 mRNA (PMID 27188386)
- [NOG protein co-treated with the compound co-treated with dorsomorphin co-treated with 4-(5-benzo(1,3)dioxol-5-yl-4-pyridin-2-yl-1H-imidazol-2-yl)benzamide] results in decreased expression of SQLE mRNA (PMID 27188386)
- [NOG protein co-treated with the compound co-treated with dorsomorphin co-treated with 4-(5-benzo(1,3)dioxol-5-yl-4-pyridin-2-yl-1H-imidazol-2-yl)benzamide] results in decreased expression of SRCIN1 mRNA (PMID 27188386)
- [NOG protein co-treated with the compound co-treated with dorsomorphin co-treated with 4-(5-benzo(1,3)dioxol-5-yl-4-pyridin-2-yl-1H-imidazol-2-yl)benzamide] results in decreased expression of SRC mRNA (PMID 27188386)
- [NOG protein co-treated with the compound co-treated with dorsomorphin co-treated with 4-(5-benzo(1,3)dioxol-5-yl-4-pyridin-2-yl-1H-imidazol-2-yl)benzamide] results in decreased expression of SREK1IP1 mRNA (PMID 27188386)
- [NOG protein co-treated with the compound co-treated with dorsomorphin co-treated with 4-(5-benzo(1,3)dioxol-5-yl-4-pyridin-2-yl-1H-imidazol-2-yl)benzamide] results in decreased expression of SREK1 mRNA (PMID 27188386)
- [NOG protein co-treated with the compound co-treated with dorsomorphin co-treated with 4-(5-benzo(1,3)dioxol-5-yl-4-pyridin-2-yl-1H-imidazol-2-yl)benzamide] results in decreased expression of SRSF11 mRNA (PMID 27188386)
- [NOG protein co-treated with the compound co-treated with dorsomorphin co-treated with 4-(5-benzo(1,3)dioxol-5-yl-4-pyridin-2-yl-1H-imidazol-2-yl)benzamide] results in decreased expression of SRSF12 mRNA (PMID 27188386)
- [NOG protein co-treated with the compound co-treated with dorsomorphin co-treated with 4-(5-benzo(1,3)dioxol-5-yl-4-pyridin-2-yl-1H-imidazol-2-yl)benzamide] results in decreased expression of SRSF5 mRNA (PMID 27188386)
- [NOG protein co-treated with the compound co-treated with dorsomorphin co-treated with 4-(5-benzo(1,3)dioxol-5-yl-4-pyridin-2-yl-1H-imidazol-2-yl)benzamide] results in decreased expression of SSX2IP mRNA (PMID 27188386)
- [NOG protein co-treated with the compound co-treated with dorsomorphin co-treated with 4-(5-benzo(1,3)dioxol-5-yl-4-pyridin-2-yl-1H-imidazol-2-yl)benzamide] results in decreased expression of ST3GAL3 mRNA (PMID 27188386)
- [NOG protein co-treated with the compound co-treated with dorsomorphin co-treated with 4-(5-benzo(1,3)dioxol-5-yl-4-pyridin-2-yl-1H-imidazol-2-yl)benzamide] results in decreased expression of ST6GALNAC5 mRNA (PMID 27188386)
- [NOG protein co-treated with the compound co-treated with dorsomorphin co-treated with 4-(5-benzo(1,3)dioxol-5-yl-4-pyridin-2-yl-1H-imidazol-2-yl)benzamide] results in decreased expression of ST7L mRNA (PMID 27188386)
- [NOG protein co-treated with the compound co-treated with dorsomorphin co-treated with 4-(5-benzo(1,3)dioxol-5-yl-4-pyridin-2-yl-1H-imidazol-2-yl)benzamide] results in decreased expression of ST8SIA2 mRNA (PMID 27188386)
- [NOG protein co-treated with the compound co-treated with dorsomorphin co-treated with 4-(5-benzo(1,3)dioxol-5-yl-4-pyridin-2-yl-1H-imidazol-2-yl)benzamide] results in decreased expression of STAG3L4 mRNA (PMID 27188386)
- [NOG protein co-treated with the compound co-treated with dorsomorphin co-treated with 4-(5-benzo(1,3)dioxol-5-yl-4-pyridin-2-yl-1H-imidazol-2-yl)benzamide] results in decreased expression of STAG3 mRNA (PMID 27188386)
- [NOG protein co-treated with the compound co-treated with dorsomorphin co-treated with 4-(5-benzo(1,3)dioxol-5-yl-4-pyridin-2-yl-1H-imidazol-2-yl)benzamide] results in decreased expression of STAMBPL1 mRNA (PMID 27188386)
- [NOG protein co-treated with the compound co-treated with dorsomorphin co-treated with 4-(5-benzo(1,3)dioxol-5-yl-4-pyridin-2-yl-1H-imidazol-2-yl)benzamide] results in decreased expression of STAT4 mRNA (PMID 27188386)
- [NOG protein co-treated with the compound co-treated with dorsomorphin co-treated with 4-(5-benzo(1,3)dioxol-5-yl-4-pyridin-2-yl-1H-imidazol-2-yl)benzamide] results in decreased expression of STAT5B mRNA (PMID 27188386)
- [NOG protein co-treated with the compound co-treated with dorsomorphin co-treated with 4-(5-benzo(1,3)dioxol-5-yl-4-pyridin-2-yl-1H-imidazol-2-yl)benzamide] results in decreased expression of STK32A mRNA (PMID 27188386)
- [NOG protein co-treated with the compound co-treated with dorsomorphin co-treated with 4-(5-benzo(1,3)dioxol-5-yl-4-pyridin-2-yl-1H-imidazol-2-yl)benzamide] results in decreased expression of STK38 mRNA (PMID 27188386)
- [NOG protein co-treated with the compound co-treated with dorsomorphin co-treated with 4-(5-benzo(1,3)dioxol-5-yl-4-pyridin-2-yl-1H-imidazol-2-yl)benzamide] results in decreased expression of STN1 mRNA (PMID 27188386)
- [NOG protein co-treated with the compound co-treated with dorsomorphin co-treated with 4-(5-benzo(1,3)dioxol-5-yl-4-pyridin-2-yl-1H-imidazol-2-yl)benzamide] results in decreased expression of STON1 mRNA (PMID 27188386)
- [NOG protein co-treated with the compound co-treated with dorsomorphin co-treated with 4-(5-benzo(1,3)dioxol-5-yl-4-pyridin-2-yl-1H-imidazol-2-yl)benzamide] results in decreased expression of STOX1 mRNA (PMID 27188386)
- [NOG protein co-treated with the compound co-treated with dorsomorphin co-treated with 4-(5-benzo(1,3)dioxol-5-yl-4-pyridin-2-yl-1H-imidazol-2-yl)benzamide] results in decreased expression of STRIP2 mRNA (PMID 27188386)
- [NOG protein co-treated with the compound co-treated with dorsomorphin co-treated with 4-(5-benzo(1,3)dioxol-5-yl-4-pyridin-2-yl-1H-imidazol-2-yl)benzamide] results in decreased expression of SUCLG2 mRNA (PMID 27188386)
- [NOG protein co-treated with the compound co-treated with dorsomorphin co-treated with 4-(5-benzo(1,3)dioxol-5-yl-4-pyridin-2-yl-1H-imidazol-2-yl)benzamide] results in decreased expression of SUGP2 mRNA (PMID 27188386)
- [NOG protein co-treated with the compound co-treated with dorsomorphin co-treated with 4-(5-benzo(1,3)dioxol-5-yl-4-pyridin-2-yl-1H-imidazol-2-yl)benzamide] results in decreased expression of SULF1 mRNA (PMID 27188386)
- [NOG protein co-treated with the compound co-treated with dorsomorphin co-treated with 4-(5-benzo(1,3)dioxol-5-yl-4-pyridin-2-yl-1H-imidazol-2-yl)benzamide] results in decreased expression of SUMO3 mRNA (PMID 27188386)
- [NOG protein co-treated with the compound co-treated with dorsomorphin co-treated with 4-(5-benzo(1,3)dioxol-5-yl-4-pyridin-2-yl-1H-imidazol-2-yl)benzamide] results in decreased expression of SYCE2 mRNA (PMID 27188386)
- [NOG protein co-treated with the compound co-treated with dorsomorphin co-treated with 4-(5-benzo(1,3)dioxol-5-yl-4-pyridin-2-yl-1H-imidazol-2-yl)benzamide] results in decreased expression of SYDE1 mRNA (PMID 27188386)
- [NOG protein co-treated with the compound co-treated with dorsomorphin co-treated with 4-(5-benzo(1,3)dioxol-5-yl-4-pyridin-2-yl-1H-imidazol-2-yl)benzamide] results in decreased expression of SYNC mRNA (PMID 27188386)
- [NOG protein co-treated with the compound co-treated with dorsomorphin co-treated with 4-(5-benzo(1,3)dioxol-5-yl-4-pyridin-2-yl-1H-imidazol-2-yl)benzamide] results in decreased expression of SYNGAP1 mRNA (PMID 27188386)
- [NOG protein co-treated with the compound co-treated with dorsomorphin co-treated with 4-(5-benzo(1,3)dioxol-5-yl-4-pyridin-2-yl-1H-imidazol-2-yl)benzamide] results in decreased expression of SYT11 mRNA (PMID 27188386)
- [NOG protein co-treated with the compound co-treated with dorsomorphin co-treated with 4-(5-benzo(1,3)dioxol-5-yl-4-pyridin-2-yl-1H-imidazol-2-yl)benzamide] results in decreased expression of SYT17 mRNA (PMID 27188386)
- [NOG protein co-treated with the compound co-treated with dorsomorphin co-treated with 4-(5-benzo(1,3)dioxol-5-yl-4-pyridin-2-yl-1H-imidazol-2-yl)benzamide] results in decreased expression of SYTL2 mRNA (PMID 27188386)
- [NOG protein co-treated with the compound co-treated with dorsomorphin co-treated with 4-(5-benzo(1,3)dioxol-5-yl-4-pyridin-2-yl-1H-imidazol-2-yl)benzamide] results in decreased expression of TAB2 mRNA (PMID 27188386)
- [NOG protein co-treated with the compound co-treated with dorsomorphin co-treated with 4-(5-benzo(1,3)dioxol-5-yl-4-pyridin-2-yl-1H-imidazol-2-yl)benzamide] results in decreased expression of TAF1B mRNA (PMID 27188386)
- [NOG protein co-treated with the compound co-treated with dorsomorphin co-treated with 4-(5-benzo(1,3)dioxol-5-yl-4-pyridin-2-yl-1H-imidazol-2-yl)benzamide] results in decreased expression of TAF8 mRNA (PMID 27188386)
- [NOG protein co-treated with the compound co-treated with dorsomorphin co-treated with 4-(5-benzo(1,3)dioxol-5-yl-4-pyridin-2-yl-1H-imidazol-2-yl)benzamide] results in decreased expression of TAGLN3 mRNA (PMID 27188386)
- [NOG protein co-treated with the compound co-treated with dorsomorphin co-treated with 4-(5-benzo(1,3)dioxol-5-yl-4-pyridin-2-yl-1H-imidazol-2-yl)benzamide] results in decreased expression of TAL2 mRNA (PMID 27188386)
- [NOG protein co-treated with the compound co-treated with dorsomorphin co-treated with 4-(5-benzo(1,3)dioxol-5-yl-4-pyridin-2-yl-1H-imidazol-2-yl)benzamide] results in decreased expression of TAPT1 mRNA (PMID 27188386)
- [NOG protein co-treated with the compound co-treated with dorsomorphin co-treated with 4-(5-benzo(1,3)dioxol-5-yl-4-pyridin-2-yl-1H-imidazol-2-yl)benzamide] results in decreased expression of TASOR mRNA (PMID 27188386)
- [NOG protein co-treated with the compound co-treated with dorsomorphin co-treated with 4-(5-benzo(1,3)dioxol-5-yl-4-pyridin-2-yl-1H-imidazol-2-yl)benzamide] results in decreased expression of TBC1D15 mRNA (PMID 27188386)
- [NOG protein co-treated with the compound co-treated with dorsomorphin co-treated with 4-(5-benzo(1,3)dioxol-5-yl-4-pyridin-2-yl-1H-imidazol-2-yl)benzamide] results in decreased expression of TBC1D24 mRNA (PMID 27188386)
- [NOG protein co-treated with the compound co-treated with dorsomorphin co-treated with 4-(5-benzo(1,3)dioxol-5-yl-4-pyridin-2-yl-1H-imidazol-2-yl)benzamide] results in decreased expression of TBC1D30 mRNA (PMID 27188386)
- [NOG protein co-treated with the compound co-treated with dorsomorphin co-treated with 4-(5-benzo(1,3)dioxol-5-yl-4-pyridin-2-yl-1H-imidazol-2-yl)benzamide] results in decreased expression of TBL1XR1 mRNA (PMID 27188386)
- [NOG protein co-treated with the compound co-treated with dorsomorphin co-treated with 4-(5-benzo(1,3)dioxol-5-yl-4-pyridin-2-yl-1H-imidazol-2-yl)benzamide] results in decreased expression of TCF3 mRNA (PMID 27188386)
- [NOG protein co-treated with the compound co-treated with dorsomorphin co-treated with 4-(5-benzo(1,3)dioxol-5-yl-4-pyridin-2-yl-1H-imidazol-2-yl)benzamide] results in decreased expression of TCIM mRNA (PMID 27188386)

Compound: Valproic Acid (MeSH D014635)
